Possible Homo sapiens genes, matched automatically to the figure's text: SKP1

Caption: Activation and regulatory mechanisms of the JNK signaling pathway
Paper: Dysregulation of the JNK signaling pathway in tuberculosis: mechanisms and therapeutic strategies. Yushan Yao, et al. Front Cell Infect Microbiol. 2025 Nov 26;15(NA). PMC12689912, F2
Pathway figure: Dysregulation of the JNK signaling pathway in tuberculosis: mechanisms and therapeutic strategies
